STK39 (serine/threonine kinase 39)
Homo sapiens, PhosphoSitePlus kinase-substrate dataset

Notation: residue and position, then seven residues on each side, with modifiable residues in lower case

Substrates (6):
- SLC12A1 (solute carrier family 12 member 1): T105 LQtFGHNtMDAVPKI in AA_permease_N (in vivo); T95 AYDsHTNtYYLQtFG in AA_permease_N (in vivo and in vitro); T100 TNtYYLQtFGHNtMD in AA_permease_N (in vivo and in vitro)
- SLC12A2 (solute carrier family 12 member 2): T207 YYDtHTNtyYLRtFG in AA_permease_N (in vitro); T203 HQHYYYDtHTNtyYL in AA_permease_N (in vitro); T212 TNtyYLRtFGHNtMD in AA_permease_N (in vitro)
- SLC12A3 (solute carrier family 12 member 3): T60 MRtFGYNtIDVVPtY in AA_permease_N (in vitro); T46 SSHPSHLtHSStFCM in AA_permease_N (in vitro); T55 SStFCMRtFGYNtID in AA_permease_N (in vitro)
- SLC12A6 (solute carrier family 12 member 6): T1048 YQEKVHMtWTKDKYM in SLC12 (in vitro); S96 IEDLSQNsITGEHSQ (in vivo and in vitro)
- SLC4A4 (solute carrier family 4 member 4): S65 ERIsENysDKsDIEN (in vivo)
- SNAI1 (snail family transcriptional repressor 1): T203 QGHVRtHtGEkPFSC (in vivo)
